Signaling by Somatostatin
Organism: Homo sapiens
Source: CellPhoneDB v5

Ligand -> receptor pairs (+ joins subunits):
1. CORT -> SSTR1 (ligand-receptor)
2. CORT -> SSTR2 (ligand-receptor)
3. CORT -> SSTR4 (ligand-receptor)
4. CORT -> SSTR3 (ligand-receptor)
5. CORT -> SSTR5 (ligand-receptor)
6. SST -> SSTR1 (ligand-receptor)
7. SST -> SSTR2 (ligand-receptor)
8. SST -> SSTR4 (ligand-receptor)
9. SST -> SSTR3 (ligand-receptor)
10. SST -> SSTR5 (ligand-receptor)

Ligand-side genes: CORT (Cortistatin); SST (Somatostatin)
Receptor genes: SSTR1 (Somatostatin receptor type 1); SSTR2 (Somatostatin receptor type 2); SSTR3 (Somatostatin receptor type 3); SSTR4 (Somatostatin receptor type 4); SSTR5 (Somatostatin receptor type 5)